MNXR172575: reaction in the MetaNetX namespace

Reaction: Cytidine diphosphoramidate (MNXM1100009) + L-glutamate (MNXM741173) = CDP-L-glutamine (MNXM1100010) + H2O (WATER)
Not balanced or not checked.
Compounds:
- Cytidine diphosphoramidate (MNXM1100009; sabiorkM:30608)
- L-glutamate (MNXM741173; chebi:29985), C5H8NO4, charge -1, SMILES [NH3+][C@@H](CCC(=O)[O-])C(=O)[O-]
- CDP-L-glutamine (MNXM1100010; sabiorkM:30609)
- H2O (WATER; mnx:WATER), H2O, charge 0, SMILES [H]O[H]
EC numbers: 3

The same reaction in each source database:
- SABIO-RK 14747: H2O + CDP-L-glutamine = L-Glutamate + Cytidine diphosphoramidate
